NK cells by acupuncture therapies and their impacts on anti-cancer immunity and neuroendocrine-immune networks
Antitumor effects of acupuncture and moxibustion: from immune modulation to tumor microenvironment remodeling. Yinan Li, et al. Front Immunol. 2026 Jun 18;17(NA). PMC13323237, F1

Regulation of NK cells by acupuncture therapies and their impacts on anti-cancer immunity and neuroendocrine-immune networks. Intervention factors (acupuncture, EA, gMoxi) activate the STING pathway while inhibiting adrenergic signaling. This mechanism enhances the release of β-EP, IFN-γ, and IL-2, thereby increasing peripheral blood NK cells proportion, upregulating NK cells activity, reducing tumor volume in cervical squamous-cell carcinoma, and suppressing Lewis lung cancer growth. Furthermore, this immunotherapeutic approach not only enhances anti-tumor immunity in colorectal cancer patients but also ameliorates symptoms of depression and anxiety symptom. EA, electroacupuncture; gMoxi,grain-sized moxibustion; NK, natural killer; IFN-γ, interferon-gamma; IL, interleukin; STING, stimulator of interferon genes; β-EP, β-endorphin
